L-cysteine,glutathione:NADP+ oxidoreductase (disulfide-forming)
KEGG reaction R00900
Also called: NADPH:CoA-glutathione oxidoreductase

Equation
L-Cysteine + Glutathione + NADP+ <=> S-Glutathionyl-L-cysteine + NADPH

Compounds
NADPH (C00005, C21H30N7O17P3)
NADP+ (C00006, C21H29N7O17P3)
Glutathione (C00051, C10H17N3O6S)
L-Cysteine (C00097, C3H7NO2S)
S-Glutathionyl-L-cysteine (C05526, C13H22N4O8S2)

Substrate-product pairs
NADPH / NADP+ (RC00001)
Glutathione / S-Glutathionyl-L-cysteine (RC00011)
L-Cysteine / S-Glutathionyl-L-cysteine (RC00011)

Pathways
Cysteine and methionine metabolism (map00270)
Metabolic pathways (map01100)

Enzymes
CoA-glutathione reductase (EC 1.8.1.10)
thioredoxin-disulfide reductase (NADPH) (EC 1.8.1.9)
